Reaction: Cannabidiolic acid <=> Cannabidiol + CO2
KEGG reaction R12103

## Equation
Cannabidiolic acid <=> Cannabidiol + CO2

## Compounds
CO2 (C00011, CO2)
Cannabidiol (C07578, C21H30O2)
Cannabidiolic acid (C10784, C22H30O4)

## Substrate-product pairs
Cannabidiol / Cannabidiolic acid (RC00569)

## Pathways
Biosynthesis of various plant secondary metabolites (map00999)
Metabolic pathways (map01100)
Biosynthesis of secondary metabolites (map01110)

## Modules
Cannabidiol biosynthesis, malonyl-CoA => cannabidiol/dronabinol (M00894)

## Comment
non-enzymatic
